# Congenital stromal corneal dystrophy
KEGG disease H00958
Also called: Congenital hereditary stromal dystrophy; Witschel dystrophy
Category: Nervous system disease

Congenital stromal corneal dystrophy (CSCD) is a rare condition characterized by numerous opaque flaky or feathery clouding of the corneal stroma. The flakes and spots become more numerous with age and are slowly progressive to decrease the visual acuity. In CSCD, the morphologic abnormalities include a peculiar arrangement of tightly packed lamellae having highly aligned collagen fibrils of an unusually small diameter. Refractive error, photophobia, strabismus and resulting amblyopia with searching nystagmus are common in affected individuals. CSCD is linked to mutations in the decorin gene, which encodes for a dermatan sulfate proteoglycan.

[Genes]
DCN (decorin)

[Pathways]
Cytoskeleton in muscle cells (hsa04820)
TGF-beta signaling pathway (hsa04350)

[Networks]
Cytoskeleton in muscle cells (nt06539)

[Classification]
Human diseases in ICD-11 classification > 09 Diseases of the visual system > Disorders of the eyeball anterior segment > Disorders of the cornea > 9A70  Hereditary corneal dystrophies
Pathway-based classification of diseases > Cellular processes > nt06539  Cytoskeleton in muscle cells

[Cross-references]
ICD-11: 9A70.Y
MeSH: C566452
OMIM: 610048

[References]
Klintworth GK. Corneal dystrophies. Orphanet J Rare Dis 4:7 (2009) doi:10.1186/1750-1172-4-7
Poulaki V and Colby K. Genetics of anterior and stromal corneal dystrophies. Semin Ophthalmol 23:9-17 (2008) doi:10.1080/08820530701745173
